Relations of Homo sapiens OAT in Recon X, through Pathway Commons
The pairs below are inferred automatically from reactions and complexes. Any citations are for those, not for the pair itself.

OAT catalyses a step that follows the step catalysed by ABAT [PMID 1737786, 6819292, 7721088, 7851425, 9514741, 10407778 and 1 more]; ACO1 [PMID 8087205, 9514741]; ACO2 [PMID 8087205, 9514741]; ACSS1 [PMID 1286669, 2211729, 9514741]; ACSS2 [PMID 1286669, 2211729, 9514741]; ALDH18A1 [PMID 1737786, 6819292, 9514741, 10037775]; ALDH4A1 [PMID 454616, 1737786, 2088925, 3944130, 6819292, 8621661 and 3 more]; ARG2 [PMID 6819292, 9144563, 9514741, 11370664, 16128822]; BCAT2 [PMID 1737786, 6819292, 6933702, 9165094, 9514741, 11264579 and 1 more]; FASN [PMID 4424886, 4441366, 5099217, 8329439, 9514741, 10585886 and 3 more]; GLUD2 [PMID 429360, 1737786, 3368458, 6819292, 9514741, 11903050 and 2 more]; GOT2 [PMID 754189, 1737786, 1973834, 3346220, 6819292, 6930651 and 6 more]; IDH1 [PMID 9514741, 9866202, 16489927]; IDH2 [PMID 8187868, 9514741, 9866202, 12234803, 16489927]; IDH3A [PMID 9514741, 10601238, 14555658]; IDH3B [PMID 9514741, 10601238, 14555658]; IDH3G [PMID 9514741, 10601238, 14555658]; MAN1C1 [PMID 319948, 894284, 3003502, 4436326, 5114531, 9514741]; SLC25A11 [PMID 9514741, 14598172]; SLC25A12 [PMID 1737786, 6819292, 9514741, 10369257, 10642534, 11566871 and 6 more]; SLC25A13 [PMID 1737786, 6819292, 9514741, 10369257, 10642534, 11566871 and 6 more]; SLC25A15 [PMID 9514741, 14598172]; SLC25A18 [PMID 1737786, 6819292, 9514741, 11897791, 14598172, 15592994 and 1 more]; SLC25A2 [PMID 9514741, 14598172]; SLC25A21 [PMID 9514741, 11083877].
OAT catalyses a step that follows the step catalysed by SLC25A22 [PMID 1737786, 6819292, 9514741, 11897791, 14598172, 15592994 and 1 more]; TAT [PMID 1973834, 9514741].
OAT catalyses a step that precedes the step catalysed by ABAT [PMID 1737786, 6819292, 7721088, 7851425, 9514741, 10407778 and 1 more]; ABCD1 [PMID 9514741, 14598172]; ACO1 [PMID 8087205, 9514741]; ACO2 [PMID 8087205, 9514741]; ACSS1 [PMID 1286669, 2211729, 9514741]; ACSS2 [PMID 1286669, 2211729, 9514741]; ALDH18A1 [PMID 9514741, 10037775]; ALDH4A1 [PMID 454616, 2088925, 3944130, 6819292, 8621661, 9514741 and 2 more]; BCAT2 [PMID 1737786, 6819292, 6933702, 9165094, 9514741, 11264579 and 1 more]; DLD [PMID 1542694, 1737786, 6819292, 9514741, 24495017, 25210035 and 2 more]; DLST [PMID 1542694, 1737786, 6819292, 9514741, 24495017, 25210035 and 2 more]; FASN [PMID 4424886, 4441366, 5099217, 8329439, 9514741, 10585886 and 3 more]; FPGS [PMID 9514741, 10777604]; GLUD2 [PMID 429360, 1737786, 3368458, 6819292, 9514741, 11903050 and 2 more]; GOT2 [PMID 754189, 1737786, 1973834, 3346220, 6819292, 6930651 and 6 more]; IDH1 [PMID 9514741, 9866202, 16489927]; IDH2 [PMID 8187868, 9514741, 9866202, 12234803, 16489927]; NAGS [PMID 9514741, 12459178]; OGDH [PMID 1542694, 1737786, 6819292, 9514741, 24495017, 25210035 and 2 more]; OTC [PMID 1737786, 6372096, 6819292, 9514741, 11237854, 12538786]; PDHX [PMID 1542694, 9514741]; SLC25A11 [PMID 1737786, 4687397, 6819292, 8597574, 9514741, 14598172 and 3 more]; SLC25A12 [PMID 9514741, 14598172]; SLC25A13 [PMID 9514741, 14598172]; SLC25A15 [PMID 9514741, 14598172].
OAT catalyses a step that precedes the step catalysed by SLC25A18 [PMID 9514741, 14598172]; SLC25A2 [PMID 9514741, 14598172]; SLC25A21 [PMID 1737786, 6819292, 9514741, 11083877]; SLC25A22 [PMID 9514741, 14598172]; TAT [PMID 1973834, 9514741].
OAT controls consumption of 2-oxoglutarate(2-) [PMID 9514741]; L-glutamate(1-) [PMID 1737786, 6819292, 9514741]; L-glutamic 5-semialdehyde [PMID 9514741]; ornithine [PMID 9514741].
OAT controls production of 2-oxoglutarate(2-) [PMID 1737786, 6819292, 9514741]; L-glutamate(1-) [PMID 9514741]; L-glutamic 5-semialdehyde [PMID 9514741]; ornithine [PMID 9514741].